MNXR96535: CDIPTr 18 0 18 2

Reaction: CMP + Pail hs 18 0 18 2 = myo-inositol + Cdpdag hs 18 0 18 2
Not balanced or not checked.
Compounds:
- CMP (MNXM1103302; chebi:60377), C9H12N3O8P, charge -2, SMILES NC1=NC(=O)N([C@@H]2O[C@H](COP(=O)([O-])[O-])[C@@H](O)[C@H]2O)C=C1
- Pail hs 18 0 18 2 (MNXM147539; biggM:pail_hs_18_0_18_2)
- myo-inositol (MNXM1105941; chebi:17268), C6H12O6, charge 0, SMILES O[C@H]1[C@H](O)[C@@H](O)[C@H](O)[C@@H](O)[C@H]1O
- Cdpdag hs 18 0 18 2 (MNXM148147; biggM:cdpdag_hs_18_0_18_2)

The same reaction in each source database:
- BiGG CDIPTr_18_0_18_2 (CDIPTr 18 0 18 2): CMP C9H12N3O8P + H+ + Pail hs 18 0 18 2[c] = Myo-Inositol + Cdpdag hs 18 0 18 2[c]
